Transport systems of one family in the Transporter Classification Database (Putative transport proteins).

has been moved to 1.A.90.1.1

has been moved to 1.A.90.1.2

has been moved to 1.M.1.1.4

Name of this entry: The Camphor Resistance (CrcB) Family (TC 9.B.71).